AGTRAP: pathway-derived functional interactions
Reactome functional interaction network. Organism: Homo sapiens.

- AGTRAP is acted on by [expression control] USF1.